NADH dehydrogenase [ubiquinone] 1 alpha subcomplex assembly factor 3
KEGG ortholog K09008
Symbol: NDUFAF3

[Pathways]
- Thermogenesis (map04714)

[Diseases]
- Mitochondrial complex I deficiency (H00473)

[Functional classification]
- KEGG Orthology (KO) > Brite Hierarchies > Protein families: genetic information processing > Mitochondrial biogenesis
- Mitochondrial biogenesis > Mitochondrial quality control factors > Mitochondrial respiratory chain complex assembly factors > Complex-I assembly factors

[Genes in model organisms]
- Homo sapiens (human): NDUFAF3
- Mus musculus (house mouse): Ndufaf3
- Drosophila melanogaster (fruit fly): CG5569
- Caenorhabditis elegans (nematode): nuaf-3
- Arabidopsis thaliana (thale cress): AT2G44525, AT3G60150
- Rattus norvegicus (rat): Ndufaf3
- Danio rerio (zebrafish): ndufaf3
- Oryza sativa japonica (Japanese rice): 4349453

[References]
- Saada A et al. Mutations in NDUFAF3 (C3ORF60), encoding an NDUFAF4 (C6ORF66)-interacting complex I assembly protein, cause fatal neonatal mitochondrial disease. Am J Hum Genet 84:718-27 (2009) doi:10.1016/j.ajhg.2009.04.020
